One subsystem of sintGEM, a genome-scale metabolic model of Sungouiella intermedia: 11 reactions and 8 genes.

1. acetyl-CoA carboxylase, reaction, EC 6.3.4.14
   acetyl-CoA + ATP + bicarbonate -> ADP + H+ + malonyl-CoA + phosphate  (cytoplasm)
   Genes: YDL141W [Seq_182] and YNR016C [Seq_219]

2. adenosylmethionine-8-amino-7-oxononanoate transaminase, EC 2.6.1.62
   8-amino-7-oxononanoate + S-adenosyl-L-methionine <-> 7,8-diaminononanoate + S-adenosyl-4-methylthio-2-oxobutanoate  (cytoplasm)
   Genes: YNR058W [Seq_3829]

3. dethiobiotin synthase, EC 6.3.3.3
   7,8-diaminononanoate + ATP + CO2 <-> ADP + dethiobiotin + 3 H+ + phosphate  (cytoplasm)
   Genes: YNR057C [Seq_4506]

4. biotin synthase, EC 2.8.1.6
   dethiobiotin + polysulphur <-> biotin + 2 H+  (cytoplasm)
   Genes: YGR286C [Seq_719]

5. biotin-[acetyl-CoA-carboxylase] ligase, EC 6.3.4.-, 6.3.4.10, 6.3.4.11, 6.3.4.15, 6.3.4.9
   ATP + biotin + H+ -> biotinyl-5'-AMP + diphosphate  (cytoplasm)
   Genes: YDL141W [Seq_182]
   Evidence: PMID 9688262

6. B-ketoacyl-ACP synthase (acetoacetyl-ACP), EC 2.3.1.41
   acetyl-ACP + carboxyacetyl-ACP + H+ -> CO2 + ACP1 + acetoacetyl-ACP  (mitochondrion)
   Genes: (YER061C [Seq_59] and YKL192C [Seq_1734]) or (YER061C [Seq_59] and YKL192C [Seq_3635])
   Evidence: PMID 8412701

7. 3-oxoacyl-ACP reductase (3-hydroxybutanoyl-ACP), EC 1.1.1.100
   H+ + NADPH + acetoacetyl-ACP -> NADP(+) + 3-hydroxybutanoyl-ACP  (mitochondrion)
   Genes: YKL055C [Seq_589]
   Evidence: PMID 9388293

8. B-ketoacyl-ACP synthase (3-oxo-hexanoyl-ACP), EC 2.3.1.41
   carboxyacetyl-ACP + H+ + butanoyl-ACP -> CO2 + ACP1 + 3-oxo-hexanoyl-ACP  (mitochondrion)
   Genes: (YER061C [Seq_59] and YKL192C [Seq_1734]) or (YER061C [Seq_59] and YKL192C [Seq_3635])
   Evidence: PMID 8412701

9. 3-oxoacyl-ACP reductase (3-hydroxyhexanoyl-ACP), EC 1.1.1.100
   H+ + NADPH + 3-oxo-hexanoyl-ACP -> NADP(+) + 3-hydroxyhexanoyl-ACP  (mitochondrion)
   Genes: YKL055C [Seq_589]
   Evidence: PMID 9388293

10. B-ketoacyl-ACP synthase (3-oxo-octanoyl-ACP), EC 2.3.1.41
   carboxyacetyl-ACP + H+ + hexanoyl-ACP -> CO2 + ACP1 + 3-oxo-octanoyl-ACP  (mitochondrion)
   Genes: (YER061C [Seq_59] and YKL192C [Seq_1734]) or (YER061C [Seq_59] and YKL192C [Seq_3635])
   Evidence: PMID 8412701

11. 3-oxoacyl-ACP reductase (3-hydroxyoctanoyl-ACP), EC 1.1.1.100
   H+ + NADPH + 3-oxo-octanoyl-ACP -> NADP(+) + 3-hydroxyoctanoyl-ACP  (mitochondrion)
   Genes: YKL055C [Seq_589]
   Evidence: PMID 9388293

Subsystem: Biotin metabolism